Type: complex
Organism: Homo sapiens

Curated causal relations that act on it:
DAMPS (stimulus) up-regulates [this complex] (indirect).
  Evidence (PMID 25720354; Homo sapiens): APCs have several cell surface receptors that facilitate antigen entry into antigen-processing compartments through clathrin-mediated endocytosis.

PAMPs (stimulus) up-regulates [this complex] (indirect).
  Evidence (PMID 25720354; Homo sapiens): APCs have several cell surface receptors that facilitate antigen entry into antigen-processing compartments through clathrin-mediated endocytosis.

1-phosphatidyl-1D-myo-inositol 4-phosphate (small molecule) is a component of [this complex].
  Evidence (PMID 23103167; Homo sapiens): Clathrin-coated pits and vesicles are diffraction-limited objects with typical diameters ranging between 75 and 130 nm. The smaller ∼75 nm coats contain at least 36 copies of clathrin, a heterohexameric protein of three heavy chains and three light chains, and about half that number of copies of the heterotetrameric AP adaptor complex   Intracellular clathrin-coated vesicles contain AP1 or AP3 adaptors

AP-1 complex (complex: AP1G1, AP1S1, AP1B1, AP1M1) is a component of [this complex].
  Evidence (PMID 23103167; Homo sapiens): Clathrin-coated pits and vesicles are diffraction-limited objects with typical diameters ranging between 75 and 130 nm. The smaller ∼75 nm coats contain at least 36 copies of clathrin, a heterohexameric protein of three heavy chains and three light chains, and about half that number of copies of the heterotetrameric AP adaptor complex   Intracellular clathrin-coated vesicles contain AP1 or AP3 adaptors

CLTA (Clathrin light chain A) is a component of [this complex].
  Evidence (PMID 23103167; Homo sapiens): Clathrin-coated pits and vesicles are diffraction-limited objects with typical diameters ranging between 75 and 130 nm. The smaller ∼75 nm coats contain at least 36 copies of clathrin, a heterohexameric protein of three heavy chains and three light chains, and about half that number of copies of the heterotetrameric AP adaptor complex   Intracellular clathrin-coated vesicles contain AP1 or AP3 adaptors

CLTB (Clathrin light chain B) is a component of [this complex].
  Evidence (PMID 23103167; Homo sapiens): Clathrin-coated pits and vesicles are diffraction-limited objects with typical diameters ranging between 75 and 130 nm. The smaller ∼75 nm coats contain at least 36 copies of clathrin, a heterohexameric protein of three heavy chains and three light chains, and about half that number of copies of the heterotetrameric AP adaptor complex   Intracellular clathrin-coated vesicles contain AP1 or AP3 adaptors

CLTC (Clathrin heavy chain 1) is a component of [this complex].
  Evidence (PMID 23103167; Homo sapiens): Clathrin-coated pits and vesicles are diffraction-limited objects with typical diameters ranging between 75 and 130 nm. The smaller ∼75 nm coats contain at least 36 copies of clathrin, a heterohexameric protein of three heavy chains and three light chains, and about half that number of copies of the heterotetrameric AP adaptor complex   Intracellular clathrin-coated vesicles contain AP1 or AP3 adaptors

CLTCL1 (Clathrin heavy chain 2) is a component of [this complex].
  Evidence (PMID 23103167; Homo sapiens): Clathrin-coated pits and vesicles are diffraction-limited objects with typical diameters ranging between 75 and 130 nm. The smaller ∼75 nm coats contain at least 36 copies of clathrin, a heterohexameric protein of three heavy chains and three light chains, and about half that number of copies of the heterotetrameric AP adaptor complex   Intracellular clathrin-coated vesicles contain AP1 or AP3 adaptors

Regulated entity: AP-1/clathrin vescicle
Identifier: SIGNOR-C251
Members: 1-phosphatidyl-1D-myo-inositol 4-phosphate, CLTA, CLTB, CLTCL1, CLTC, AP-1 complex